Pathway: tetrahydrofolate biosynthesis
Organism: Leishmania amazonensis

Class: Cofactor biosynthesis

Sub-pathway: 5,6,7,8-tetrahydrofolate from 7,8-dihydrofolate
Step 1 of 1: Bifunctional dihydrofolate reductase-thymidylate synthase, UniProt P16126, EC 1.5.1.3, 2.1.1.45
  (6S)-5,6,7,8-tetrahydrofolate + NADP(+) = 7,8-dihydrofolate + NADPH + H(+) [RHEA:15009]
  dUMP + (6R)-5,10-methylene-5,6,7,8-tetrahydrofolate = 7,8-dihydrofolate + dTMP [RHEA:12104]
